A compound

Properties
- Formula: C10H9NO5
- Exact mass: 223.0481
- Mol weight: 223.18

Reactions
- 2-Amino-2-deoxyisochorismate + FMN <=> this compound + Reduced FMN (R09559, EC 1.3.8.16)
- this compound <=> 3,4-Dihydro-2-methylene-3-oxo-2H-1,4-benzoxazine-5-carboxylate (R11362)

Pathways
- Biosynthesis of enediyne antibiotics (map01059)
- Metabolic pathways (map01100)
- Biosynthesis of secondary metabolites (map01110)

Modules
- C-1027 benzoxazolinate moiety biosynthesis, chorismate => benzoxazolinyl-CoA (M00826)

Name of this compound: 3-(1-Carboxyvinyloxy)anthranilate
KEGG compound C19686
Also called: 2-Amino-3-[(1-carboxyethenyl)oxy]benzoate; 3-Enolpyruvoylanthranilate

Cross-references
- PubChem: 135626154
